Curated chemical-gene interactions, Comparative Toxicogenomics Database
Organism: Rattus norvegicus

Effects on cell and tissue processes:
- [Triclosan affects metabolic process] which results in increased abundance of the compound, in Cecum (PMID 38052405)

Compound: N-acetylaspartate (MeSH C000179)
